MNXR169065: reaction in the MetaNetX namespace

Reaction: 3 malonyl-CoA (MNXM1106093) + 3-(3-hydroxyphenyl)-propanoyl-CoA (MNXM163180) + 3 H(+) (MNXM1) = 4 CO2 (MNXM13) + 3,3',5-trihydroxybibenzyl (MNXM163177) + 4 CoA (MNXM727276)
Mass and charge balanced.
Compounds:
- malonyl-CoA (MNXM1106093; chebi:57384), C24H33N7O19P3S, charge -5, SMILES CC(C)(COP(=O)([O-])OP(=O)([O-])OC[C@H]1O[C@@H](N2C=NC3=C2N=CN=C3N)[C@H](O)[C@@H]1OP(=O)([O-])[O-])[C@@H](O)C(=O)NCCC(=O)NCCSC(=O)CC(=O)[O-]
- 3-(3-hydroxyphenyl)-propanoyl-CoA (MNXM163180; chebi:87803), C30H40N7O18P3S, charge -4, SMILES CC(C)(COP(=O)([O-])OP(=O)([O-])OC[C@H]1O[C@@H](N2C=NC3=C2N=CN=C3N)[C@H](O)[C@@H]1OP(=O)([O-])[O-])[C@@H](O)C(=O)NCCC(=O)NCCSC(=O)CCC1=CC(O)=CC=C1
- H(+) (MNXM1; mnx:PROTON), H, charge 1, SMILES [H+]
- CO2 (MNXM13; chebi:16526), CO2, charge 0, SMILES O=C=O
- 3,3',5-trihydroxybibenzyl (MNXM163177; chebi:87804), C14H14O3, charge 0, SMILES OC1=CC=CC(CCC2=CC(O)=CC(O)=C2)=C1
- CoA (MNXM727276; chebi:57287), C21H32N7O16P3S, charge -4, SMILES CC(C)(COP(=O)([O-])OP(=O)([O-])OC[C@H]1O[C@@H](N2C=NC3=C2N=CN=C3N)[C@H](O)[C@@H]1OP(=O)([O-])[O-])[C@@H](O)C(=O)NCCC(=O)NCCS

The same reaction in each source database:
- Rhea 47608: 3-(3-hydroxyphenyl)-propanoyl-CoA + 3 malonyl-CoA + 3 H(+) = 3,3',5-trihydroxybibenzyl + 4 CO2 + 4 CoA
